Organism: Priestia megaterium (Bacillus megaterium)

Member: Cobalt-factor III methyltransferase, gene cbiH60, UniProt O87689, EC 2.1.1.272
  Co(II)-factor III + AH2 + S-adenosyl-L-methionine = Co-precorrin-4 + A + S-adenosyl-L-homocysteine [RHEA:36155] PMID:23155054
  Cofactors: [4Fe-4S] cluster
  Function: Methyltransferase that catalyzes the reduction, ring contraction and methylation of C-17 in cobalt-factor III to form cobalt-precorrin-4. Is also able to convert cobalt-precorrin-3 to cobalt-precorrin-4.

Sub-pathway: precorrin-2 from uroporphyrinogen III
Step 1 of 1: Uroporphyrinogen-III C-methyltransferase, gene cobA, UniProt P29928, EC 2.1.1.107
  uroporphyrinogen III + 2 S-adenosyl-L-methionine => precorrin-2 + 2 S-adenosyl-L-homocysteine + H(+) [RHEA:32459] PMID:1906874
  Regulation: SUMT exhibits a substrate inhibition phenomenon at uroporphyrinogen III concentrations above 0.5 uM; this property might play a regulatory role in cobalamin biosynthesis.
  Function: Catalyzes the two successive C-2 and C-7 methylation reactions involved in the conversion of uroporphyrinogen III to precorrin-2 via the intermediate formation of precorrin-1. It is a step in the biosynthesis of both cobalamin (vitamin B12) and siroheme.
  Evidence for the pathway: curator inference (PMID:1906874)

Sub-pathway: sirohydrochlorin from precorrin-2
Step 1 of 1: Precorrin-2 dehydrogenase, gene sirC, UniProt P61818, EC 1.3.1.76
  precorrin-2 + NAD(+) = sirohydrochlorin + NADH + 2 H(+) [RHEA:15613] PMID:12408752, PMID:18588505

Sub-pathway: cob(II)yrinate a,c-diamide from sirohydrochlorin (anaerobic route)
Step 1 of 10: Sirohydrochlorin cobaltochelatase, gene cbiX, UniProt O87690, EC 4.99.1.3
  Co-sirohydrochlorin + 2 H(+) = sirohydrochlorin + Co(2+) [RHEA:15893]
  Cofactors: [4Fe-4S] cluster
  Function: Chelates cobalt to the cobalamin precursor as part of the anaerobic pathway to cobalamin biosynthesis.
Step 4 of 10: Cobalt-precorrin-4 C(11)-methyltransferase, gene cbiF, UniProt O87696, EC 2.1.1.271
  Co-precorrin-4 + S-adenosyl-L-methionine = Co-precorrin-5A + S-adenosyl-L-homocysteine + H(+) [RHEA:26277] PMID:23922391
  Function: Catalyzes the methylation of C-11 in cobalt-precorrin-4 to form cobalt-precorrin-5A.
Step 5 of 10: Cobalt-precorrin-5A hydrolase, gene cbiG, UniProt O87697, EC 3.7.1.12
  Co-precorrin-5A + H2O = Co-precorrin-5B + acetaldehyde + H(+) [RHEA:26281] PMID:16866557
  Function: Catalyzes the hydrolysis of the ring A acetate delta-lactone of cobalt-precorrin-5A resulting in the loss of the C-20 carbon and its attached methyl group in the form of acetaldehyde.
Step 6 of 10: Cobalt-precorrin-5B C(1)-methyltransferase, gene cbiD, UniProt O87693, EC 2.1.1.195
  Co-precorrin-5B + S-adenosyl-L-methionine = Co-precorrin-6A + S-adenosyl-L-homocysteine [RHEA:26285] PMID:23922391
  Evidence for the pathway: by sequence model
Step 7 of 10: Cobalt-precorrin-6A reductase, gene cbiJ, UniProt O87691, EC 1.3.1.106
  Co-precorrin-6B + NAD(+) = Co-precorrin-6A + NADH + H(+) [RHEA:15625] PMID:23922391
Step 8 of 10: Cobalamin biosynthesis bifunctional protein CbiET, gene cbiET, UniProt O87694, EC 2.1.1.289, 2.1.1.196
  Co-precorrin-7 + S-adenosyl-L-methionine = Co-precorrin-8X + S-adenosyl-L-homocysteine + H(+) [RHEA:34591] PMID:23922391
  Co-precorrin-6B + S-adenosyl-L-methionine = Co-precorrin-7 + S-adenosyl-L-homocysteine + CO2 [RHEA:36067] PMID:23922391
  Function: Bifunctional enzyme that catalyzes the methylation of C-15 in cobalt-precorrin-6B followed by the decarboxylation of C-12 to form cobalt-precorrin-7, and then methylates cobalt-precorrin-7 at C-5 to form cobalt-precorrin-8.
Step 9 of 10: Cobalt-precorrin-8 methylmutase, gene cbiC, UniProt O87692, EC 5.4.99.60
  Co-precorrin-8X = cob(II)yrinate [RHEA:16209] PMID:23922391
Step 10 of 10: Cobyrinate a,c-diamide synthase, gene cbiA, UniProt O87698, EC 6.3.5.11
  cob(II)yrinate + 2 L-glutamine + 2 ATP + 2 H2O = cob(II)yrinate a,c diamide + 2 L-glutamate + 2 ADP + 2 phosphate + 2 H(+) [RHEA:26289]
  Cofactors: Mg(2+)
  Function: Catalyzes the ATP-dependent amidation of the two carboxylate groups at positions a and c of cobyrinate, using either L-glutamine or ammonia as the nitrogen source.
  Evidence for the pathway: by sequence model

Pathway: adenosylcobalamin biosynthesis (cofactor biosynthesis) in Priestia megaterium (Bacillus megaterium).
